# Proline Metabolism (PW002365)

Organism: Saccharomyces cerevisiae S288C
Source: YMDB

## Proteins
Glutamate 5-kinase (PRO1, YDR300C, P32264); Pyrroline-5-carboxylate reductase (PRO3, YER023W, P32263); Gamma-glutamyl phosphate reductase (PRO2, YOR323C, P54885); Aldehyde dehydrogenase 2, mitochondrial (ALD2, P32872)

## Metabolites
Ubiquinone Q1; Adenosine triphosphate; NAD; NADH; L-Glutamic acid 5-phosphate; 1-Pyrroline-5-carboxylic acid; L-Glutamic acid; L-Proline; NADPH; NADP; hydron; water; phosphate; ADP; l-Glutamic-gamma-semialdehyde; QH(2); γ-L-glutamyl 5-phosphate

## Reactions of these enzymes among the pathway's metabolites
1. Adenosine triphosphate + L-Glutamic acid => L-Glutamic acid 5-phosphate + ADP; enzyme: Glutamate 5-kinase (PRO1)
2. L-Glutamic acid 5-phosphate + hydron + NADPH => l-Glutamic-gamma-semialdehyde + NADP + phosphate; enzyme: Gamma-glutamyl phosphate reductase (PRO2)
3. l-Glutamic-gamma-semialdehyde + NAD + water => hydron + NADH + L-Glutamic acid; enzyme: Aldehyde dehydrogenase 2, mitochondrial (ALD2)
4. L-Glutamic acid + Adenosine triphosphate => ADP + γ-L-glutamyl 5-phosphate; enzyme: Glutamate 5-kinase (PRO1)
5. L-Glutamic acid + Adenosine triphosphate => Adenosine diphosphate + γ-L-glutamyl 5-phosphate; enzyme: Glutamate 5-kinase (PRO1)
6. NADH + L-Glutamic acid 5-phosphate + hydron => NAD + phosphate + l-Glutamic-gamma-semialdehyde; enzyme: Gamma-glutamyl phosphate reductase (PRO2)
7. 1-Pyrroline-5-carboxylic acid + hydron + NADPH => NADP + L-Proline; enzyme: Pyrroline-5-carboxylate reductase (PRO3)
8. L-Proline + Ubiquinone Q1 => hydron + QH(2) + 1-Pyrroline-5-carboxylic acid; enzyme: Aldehyde dehydrogenase 2, mitochondrial (ALD2)